Increased, Kidney Failure
Key event 759, AOP-Wiki

Level of organisation: Population
Component: process kidney failure (MP:0003606), action increased
Upstream events: N/A, Unknown; Increase, Necrosis; Occurrence, Kidney toxicity; Occurrence, renal proximal tubular necrosis
Downstream events: Increased Mortality

Part of:
- Kidney toxicity induced by activation of 5HT2C (AOP 33, as adverse outcome)
- Dysregulated prolonged Toll Like Receptor 9 (TLR9) activation leading to Multi Organ Failure involving Acute Respiratory Distress Syndrome (ARDS) (AOP 377, as key event)
- Oxidation and antagonism of reduced glutathione leading to mortality via acute renal failure (AOP 413, as key event)
- Kidney failure induced by inhibition of mitochondrial electron transfer chain through apoptosis, inflammation and oxidative stress pathways (AOP 447, as adverse outcome)
- DNA adduct formation leading to kidney failure (AOP 472, as adverse outcome)
- Calcineurin inhibitor induced nephrotoxicity leading to kidney failure (AOP 622, as adverse outcome)